Caption: Regulatory pathways of peanut root system response to Cd toxicity. Red indicated an increase in the content or activity of substances under Cd stress; blue indicated a decrease in the content or activity of substances
Paper: Molecular mechanisms of peanut root responses to Cd stress regulated by ABC transporter and plant hormone signal transduction pathways. Didi Feng, et al. BMC Plant Biol. 2026;26(NA). PMC13085439, F9
Pathway figure: Regulatory pathways of peanut root system response to Cd toxicity
